A KEGG ortholog group

## Pathways
ABC transporters (map02010)

## Functional classification
KEGG Orthology (KO) > Brite Hierarchies > Protein families: signaling and cellular processes > Transporters
Transporters > ABC transporters, prokaryotic type > Mineral and organic ion transporters > Bicarbonate transporter

The ortholog described above: bicarbonate transport system permease protein
KEGG ortholog K11951
Symbol: cmpB

## Genes in model organisms
Synechocystis sp. PCC 6803: cmpB

## Cross-references
COG: COG0600
TC: 3.A.1.16.3

## References
Maeda S et al. Bicarbonate binding activity of the CmpA protein of the cyanobacterium Synechococcus sp. strain PCC 7942 involved in active transport of bicarbonate. J Biol Chem 275:20551-5 (2000) doi:10.1074/jbc.M003034200
Omata T et al. Identification of an ATP-binding cassette transporter involved in bicarbonate uptake in the cyanobacterium Synechococcus sp. strain PCC 7942. Proc Natl Acad Sci U S A 96:13571-6 (1999) doi:10.1073/pnas.96.23.13571
